lyngbyatoxin A (cpd32153) in ModelSEED biochemistry

formula C27H39N3O2, charge 0, mass 437.624; SMILES C=CC(C)(CCC=C(C)C)c1ccc2c3c(c[nH]c13)C[C@@H](CO)NC(=O)[C@H](C(C)C)N2C; InChIKey KISDGNGREAJPQR-OICBGKIFSA-N

Synonyms: teleocidin A-1

MetaCyc CPD-18328

Formed in:
- Geranyldiphosphate + (-)-indolactam V => PPi + lyngbyatoxin A (rxn42735)
Consumed in:
- NADPH + O2 + H+ + lyngbyatoxin A => H2O + NADP + lyngbyatoxin B (rxn41060)
- NADPH + O2 + H+ + lyngbyatoxin A => H2O + NADP + lyngbyatoxin C (rxn43631)